FGD5: pathway-derived functional interactions
Reactome functional interaction network. Organism: Homo sapiens.

- FGD5 acts on [catalysis] RAC1.